# (Gal)1 (GalNAc)2 (GlcNAc)1 (LFuc)1
KEGG glycan G01996

[Properties]
  Mass: 935.9
  Composition: (Gal)1 (GalNAc)2 (GlcNAc)1 (LFuc)1

[Cross-references]
  CCSD
  GlyTouCan: G32588AA
  JCGGDB: JCGG-STR009120

[References]
  Guerardel Y et al. Identification of the blood group Lewis(a) determinant in the oviducal mucins of Xenopus tropicalis. FEBS Lett 554:330-6 (2003) PMID:14623089
